Curated chemical-gene interactions, Comparative Toxicogenomics Database
Organism: Mus musculus

The compound results in increased expression of protein:
- Bst2, Cd274, Cd40, Cd86 (PMID 31093508)
- Tnf (PMID 18032482)

The compound results in increased secretion of protein:
- Gzmb, Il10, Il12a, Il6, Tnf (PMID 31093508)

The compound results in decreased expression of protein:
- Siglech (PMID 31093508)

The compound binds to protein:
- Tlr9 (PMID 31093508)

Interactions in context:
- CGP 57380 inhibits the reaction [the compound results in increased expression of TNF protein] (PMID 18032482)

Compound: CpG ODN 2006 (MeSH C513533)
